H1-4: pathway-derived functional interactions
Reactome functional interaction network. Organism: Homo sapiens.

- H1-4 is acted on by [activation, expression control] EP300.
- H1-4 is acted on by [activation] CREBBP.
- H1-4 is acted on by [expression control] ETS1, FOXA1, FOXA2, HDAC2, HNF4A, JUND, KAT2A, MEF2C, PAX5, POU2F2, SIN3A, SMARCA4, SMARCB1, SP1, TAF7, TCF12, TCF7L2, USF2.
- H1-4 is functionally linked, without direction, to [same complex, shared input] SIRT1.